A mathematical model

Component membrane
  values: V = -61 millivolt, Cm = 6158 femtoF
  d(V)/dtime = (-(i_Ca + i_K + i_K_ATP + i_K_Ca + i_CRAC + i_leak)) / Cm
Component K_current
  values: V_K = -70 millivolt, g_K = 3900 picoS
  i_K = g_K * n * (V - V_K)
Component K_channel_n_gate
  values: n = 0.0005, Vn = -15 millivolt, Sn = 6 millivolt, lambda_n = 1.85
  d(n)/dtime = lambda_n * (n_infinity - n) / tau_n
  n_infinity = 1 / (1 + exp((Vn - V) / Sn))
  tau_n = 9.09 / (1 + exp((V - Vn) / Sn))
Component K_ATP_current
  values: g_K_ATP = 150 picoS
  i_K_ATP = g_K_ATP * (V - V_K)
Component fast_Ca_current
  values: V_Ca = 100 millivolt, g_Ca_f = 810 picoS
  i_Ca_f = g_Ca_f * m_f_infinity * (V - V_Ca)
Component fast_Ca_channel_m_gate
  values: Vm_f = -20 millivolt, Sm_f = 7.5 millivolt
  m_f_infinity = 1 / (1 + exp((Vm_f - V) / Sm_f))
Component slow_Ca_current
  values: g_Ca_s = 510 picoS
  i_Ca_s = g_Ca_s * m_s_infinity * (1 - jm) * (V - V_Ca)
Component slow_Ca_channel_m_gate
  values: Vm_s = -16 millivolt, Sm_s = 10 millivolt
  m_s_infinity = 1 / (1 + exp((Vm_s - V) / Sm_s))
Component slow_Ca_channel_j_gate
  values: jm = 0.12, Vj = -53 millivolt, Sj = 2 millivolt
  j = 1 - jm
  jm_infinity = 1 - 1 / (1 + exp((V - Vj) / Sj))
  tau_j = 50000 / (exp((V - Vj) / 4) + exp((Vj - V) / 4)) + 1500
  d(jm)/dtime = (jm_infinity - jm) / tau_j
Component Ca_current_total
  i_Ca = i_Ca_f + i_Ca_s
Component K_Ca_current
  values: g_K_Ca = 1200 picoS, kdkca = 0.55 micromolar
  i_K_Ca = g_K_Ca * Ca_i^5 / (Ca_i^5 + kdkca^5) * (V - V_K)
Component CRAC_current
  values: g_CRAC = 75 picoS, V_CRAC = 0 millivolt
  i_CRAC = g_CRAC * r_infinity * (V - V_CRAC)
Component CRAC_r_gate
  values: Ca_er_bar = 3 micromolar
  r_infinity = 1 / (1 + exp(1 * (Ca_er - Ca_er_bar)))
Component leak_current
  values: g_leak = 0 picoS
  i_leak = g_leak * (V - V_CRAC)
Component ER_parameters
  values: IP3 = 0 micromolar, kerp = 0.1 micromolar, verp = 0.24 micromolar per millisecond, dact = 0.1 micromolar, dinh = 0.4 micromolar, dip3 = 0.2 micromolar
  J_er_p = verp * Ca_i^2 / (Ca_i^2 + kerp^2)
  a_infinity = 1 / (1 + dact / Ca_i)
  b_infinity = IP3 / (IP3 + dip3)
  h_infinity = 1 / (1 + Ca_i / dinh)
  O = a_infinity^3 * b_infinity^3 * h_infinity^3 * 1
Component Ca_equations
  values: Ca_er = 9 micromolar, Ca_i = 0.11 micromolar, perl = 0.02 per millisecond, lambda_er = 250, sigma_er = 5
  J_er_tot = J_er_leak + J_er_IP3 - J_er_p
  J_er_leak = perl * (Ca_er - Ca_i)
  J_er_IP3 = O * (Ca_er - Ca_i)
  d(Ca_er)/dtime = (-J_er_tot) / (lambda_er * sigma_er)
  d(Ca_i)/dtime = J_er_tot / lambda_er + J_mem_tot
Component Ca_membrane_flux
  values: k_Ca = 0.07 per millisecond, gamma = 3.607e-06 micromolar per millisecond picoA, f = 0.01
  J_mem_tot = (-f) * (gamma * i_Ca + k_Ca * Ca_i)

This is A role for calcium release-activated current (CRAC) in cholinergic modulation of electrical activity in pancreatic beta-cells (CellML model, repository ModelEngineering/ExplorerSB).

Publication: PMID 7647236

This model runs in both COR and PCEnv to reproduce the figures shown in the original paper. The units have been checked and they are consistent.
ABSTRACT: S. Bordin and colleagues have proposed that the depolarizing effects of acetylcholine and other muscarinic agonists on pancreatic beta-cells are mediated by a calcium release-activated current (CRAC). We support this hypothesis with additional data, and present a theoretical model which accounts for most known data on muscarinic effects. Additional phenomena, such as the biphasic responses of beta-cells to changes in glucose concentration and the depolarizing effects of the sarco-endoplasmic reticulum calcium ATPase pump poison thapsigargin, are also accounted for by our model. The ability of this single hypothesis, that CRAC is present in beta-cells, to explain so many phenomena motivates a more complete characterization of this current.
The complete paper reference is cited below:
A Role for Calcium Release-Activated Current (CRAC) in Cholinergic Modulation of Electrical Activity in Pancreatic Beta-Cells, Richard Bertram, Paul Smolen, Arthur Sherman, David Mears, Illani Atwater, Franz Martin and Bernat Soria, 1995, Biophysical Journal, 68, 2323-2332. PubMed ID: 7647236